Caption: Schematic representation of the JAK-STAT pathway’s dual role in regulating cytoskeletal dynamics through transcriptional and non-transcriptional mechanisms. Activated by FGF-FGFR signaling, STAT proteins transcriptionally control Rho GTPases (e.g., via STAT6-dependent RhoA promoter activity) to influence actin remodeling and cell migration, while STAT1/3 balance Rac/Cdc42 activity. Non-transcriptionally, STAT3 interacts with stathmin in axons to stabilize microtubules, counteracted by inhibitory GSK3β and ROCKII phosphorylation post-injury. STAT signaling enhances neurofilament organization and intermediate filament dynamics, thereby supporting axonal guidance. Red arrows: the sequence of signals activation
Paper: FGF-Mediated Axon Guidance: Role of Downstream Signaling Pathways in Cytoskeletal Control. Jiyuan Li, et al. Cells. 2025 Jun;14(11). PMC12153588, F7
Pathway figure: JAK-STAT pathway’s dual role in regulating cytoskeletal dynamics through transcriptional and non-transcriptional mechanisms
